GALR1 (galanin receptor 1)
Signalling relations curated in SPIKE. Organism: Homo sapiens.

Member of: Rhodopsin-gamma (family)